Pathway figure: Host cell cycle regulation influenced by the attack of viral protein components on pRb and E2F complex
Paper: Intrinsically disordered proteins of viruses: Involvement in the mechanism of cell regulation and pathogenesis. Pushpendra Mani Mishra, et al. Prog Mol Biol Transl Sci. 2020;174:1-78. PMC7129803, F3

Caption: Host cell cycle regulation influenced by the attack of viral protein components on pRb and E2F complex. Viral protein complex forcibly releases the E2F from pRb and E2F complex and abruptly increases the cell cycle progression in an uncontrolled way. The blue color shows the normal pathway of G1 to S progression, while red color shows virus-induced uncontrolled cell progression from G1 to S.
